PSMD2: pathway-derived functional interactions
Reactome functional interaction network. Organism: Homo sapiens.

PSMD2 acts on [catalysis] AMER1, ANAPC1, ANAPC10, ANAPC11, ANAPC15, ANAPC16, ANAPC2, ANAPC4, ANAPC5, ANAPC7, APC, APOBEC3G, AURKA, AURKB, AXIN1, AXIN2, BIRC2, BIRC3, BTRC, BUB1B, BUB3, CCDC22, CCND1, CCNE1, CCNE2, CD4, CD40, CD40LG, CDC16, CDC20, CDC23, CDC25A, CDC26, CDC27, CDC6, CDK1, CDK2, CDKN1A, CDKN1B, CFTR, CKS1B, COMMD1, COP1, CRY1, CRY2, CSNK1A1, CTNNB1, CUL1, CUL2, CUL3, CUL5, DVL1, DVL2, DVL3, EGLN1, EGLN3, ELOB, ELOC, EPAS1, FBXL7, FBXO5, FZR1, GLI1, GLI2, GLI3, GMNN, GSK3B, GTSE1, HECW1, HIF1A, HIF3A, HIVEP3, HNRNPD, ITCH, KLHL12, LIMD1, LTA, LTB, LTBR, MAD2L1, MAP3K14, MAPK6, NF1, NFE2L2, NFKB1, NFKB2, NFKBIA, NFKBIB, NFKBIE, NOTCH4, NUMB, OAZ1, OAZ2, OAZ3, ODC1, ORC1, PAK2, PER1, PER2, PLK1, PRICKLE1, PTEN, PTTG1, RB1, RBX1, REL, RELA, RELB, RNF146, ROBO3, RPS27A, RUNX2, RUNX3, SHH, SKP1, SKP2, SMURF2, SPOP, SPRED1, SUFU, TNF, TNFRSF11A, TNFRSF12A, TNFRSF13C, TNFRSF1B, TNFSF11, TNFSF12, TNFSF13B, TNFSF14, TNKS, TNKS2, TP53, TP73, TRAF2, TRAF3, UBA52, UBB, UBC, UBE2C, UBE2D1, UBE2E1, UBE2S, UBXN7, VHL, WWP1, ZSWIM8.
PSMD2 is functionally linked, without direction, to [same complex, shared input] ADRM1, NEDD8, NUB1, PAAF1, PSMA1, PSMA2, PSMA3, PSMA4, PSMA5, PSMA6, PSMA7, PSMA8, PSMB1, PSMB2, PSMB3, PSMB4, PSMB5, PSMB6, PSMB7, PSMC1, PSMC2, PSMC3, PSMC4, PSMC5, PSMC6, PSMD1, PSMD10, PSMD11, PSMD12, PSMD13, PSMD14, PSMD3, PSMD4, PSMD5, PSMD6, PSMD7, PSMD8, PSME4, RIPPLY2, SEM1, TBX6, UBD, UCHL5, USP14.
PSMD2 is functionally linked, without direction, to [shared input] PSMD9.